Caption: (A) The dia BGC and its homologs from the indicated fungal strain were compared and visualized using the cblaster and the clinker tool [9]. FDH-MT, flavin-dependent halogenase-methyltransferase; LLP, beta-lactamase-like protein; PKS, polyketide synthase; FOR, FAD-dependent oxidoreductase; Zinc cluster (protein); SDR, short chain dehydrogenase/reductase. (B) Graphical summary of the main findings within the biosynthetic pathway towards 8-methyl dichlorodiaporthin according to Liu et al. [6]. (C) Other diaporthin-related reported metabolites
Paper: In Vivo Characterization of the dia Biosynthetic Gene Cluster Reveals Diaporthinic Acid as Its Main Product. Isabella Burger, et al. J Fungi (Basel). 2026 Jun;12(6). PMC13301986, F1
Pathway figure: The dia BGC and its homologs from the indicated fungal strain were compared and visualized using the cblaster and the clinker tool
